MNXR174966: oligopeptide-transporting ATPase

Reaction: H(+) [side 1] + anserine [side 1] + ADP [side 1] + phosphate [side 1] = anserine [side 2] + ATP [side 1] + H2O [side 1]
Mass and charge balanced. Transport between compartments.
EC numbers: 3.6.3.23 (Transferred entry: 7.4.2.6)

The same reaction in each source database:
- ModelSEED rxn18654 (oligopeptide-transporting ATPase; 3.6.3.23-RXN.ce.metaexp.CPD-401_CPD-401; ATP phosphohydrolase (oligopeptide-importing); oligopeptide permease): H2O [inside] + ATP [inside] + Anserine [outside] = ADP [inside] + Phosphate [inside] + H+ [inside] + Anserine [inside]
